# Class IA phosphatidylinositol 3-kinase complex
Organism: Drosophila melanogaster
Complex Portal accession: CPX-2390

Uses 1-phosphatidyl-1D-myo-inositol (CHEBI:16749), 1-phosphatidyl-1D-myo-inositol 4-phosphate (CHEBI:17526) 1-phosphatidyl-1D-myo-inositol 4,5-bisphosphate/PI(4,5)P2 (CHEBI:18348) as substrates to generate the products 1-phosphatidyl-1D-myo-inositol 3-phosphate (CHEBI:17283), 1-phosphatidyl-1D-myo-inositol 3,4-bisphosphate (CHEBI:16152) and 1-phosphatidyl-1D-myo-inositol 3,4,5-trisphosphate/PI(3,4,5)P3 (CHEBI:16618) respectively, thus initiating major signaling pathways downstream. Performs a central role in cellular signaling, mediating responses to growth factors and extracellular stimuli.

Gene Ontology: phosphatidylinositol 3-kinase complex, class IA (GO:0005943); phosphatidylinositol-mediated signaling (GO:0048015); 1-phosphatidylinositol-3-kinase activity (GO:0016303)

Components:
1. Pi3K92E (UniProt P91634)
2. Pi3K21B (UniProt Q7KTZ2)

EC: 2.7.1.153
Rhea reactions: RHEA:21292
Evidence: biological system reconstruction evidence based on inference from background scientific knowledge used in manual assertion (ECO:0005547)
References: PMID 26839216, PMID 9169420, PMID 25449646